Heme Degradation

ModelSEED biochemistry holds 20 reactions in this class.

Broader classes: Tetrapyrrole Degradation; Cofactor, Prosthetic Group, Electron Carrier Degradation; Degradation/Utilization/Assimilation

Pathways whose reactions all fall in this class (7):
- heme degradation I (9 reactions)
- heme degradation II (1 reactions)
- heme degradation III (2 reactions)
- heme degradation IV (1 reactions)
- heme degradation V (3 reactions)
- heme degradation VI (2 reactions)
- heme degradation VII (2 reactions)